Relations of Homo sapiens MIR941-4 in Comparative Toxicogenomics Database, through Pathway Commons

MIR941-4 is affected by sodium arsenite [PMID 34032870].